Organism: Homo sapiens

Receptors in cell-cell communication lists:
1. KIR2DL5A (Killer cell immunoglobulin-like receptor 2DL5A): listed by Cellinker (via LIANA)

Ligand: VSTM2L
Protein name: V-set and transmembrane domain-containing protein 2-like protein